# Mallotophenone
KEGG compound C10708

Properties
- Formula: C21H24O8
- Exact mass: 404.1471
- Mol weight: 404.41

Cross-references
- CAS: 98569-63-2
- PubChem: 12891
- KNApSAcK: C00002702
- NIKKAJI: J174.750I
